MIR375 (microRNA 375)
Signalling relations curated in SPIKE. Organism: Homo sapiens.

- Downstream: MIR375 inhibits (-) YWHAZ. Luciferase activity assay [Tsukamoto 2010, PMID 20215506]
- Downstream: MIR375 inhibits (-) YAP1. Luciferase activity assay [Newton 2010, PMID 20100814]
- Downstream: MIR375 inhibits (-) PDPK1 [El Ouaamari 2008, PMID 18591395]